Reaction: 8-Dehydroxythienamycin + Acetyl-CoA <=> PS-5 + CoA
KEGG reaction R13548

Equation
8-Dehydroxythienamycin + Acetyl-CoA <=> PS-5 + CoA

Compounds
* CoA (C00010, C21H36N7O16P3S)
* Acetyl-CoA (C00024, C23H38N7O17P3S)
* 8-Dehydroxythienamycin (C17368, C11H16N2O3S)
* PS-5 (C17370, C13H18N2O4S)

Pathways
* Carbapenem biosynthesis (map00332)
* Biosynthesis of secondary metabolites (map01110)

Enzymes
* (EC 2.3.1.-)

Orthologs
* N-acetyltransferase (thnF, cmmF, K18566)

Comment
* proposed pathway
* not yet characterized sufficiently

References
* Freeman MF et al. Four enzymes define the incorporation of coenzyme A in thienamycin biosynthesis. Proc Natl Acad Sci U S A 105:11128-33 (2008) PMID:18678912
